A logical model

Compartments: extracellular; cytosol

Species
- gp41: symbol S_5; in extracellular; fixed
- BCAR1: symbol S_19; in extracellular; fixed. breast cancer anti-estrogen resistance 1 UniProt ID: P56945
- DLGH1: symbol S_26; in extracellular; fixed. discs, large homolog 1 Gene Name: DLG1 Gene ID: 1739
- CD45: symbol S_29; in extracellular; fixed. Protein Tyrosine Phosphatase, receptor type, C UniProt ID: P08575
- IKBNFKB: symbol S_53; in extracellular; fixed
- PDCD1_PD1: symbol S_60; in extracellular; fixed. programmed cell death 1 UniProt ID: Q15116
- Chemokine: symbol S_78; in extracellular; fixed. Chemokine protein family
- GRKL: symbol S_84; in extracellular; fixed. G protein-coupled receptor kinase ligand
- vpu: symbol S_87; in extracellular; fixed
- RASA: symbol S_95; in extracellular; fixed. RAS p21 protein activator (GTPase activating protein) 1 UniProt ID: P209
- antigen: symbol S_111; in extracellular; fixed. TCR ligand external node of the paper [1]
- CRKL: symbol S_114; in extracellular; fixed
- ICOS: symbol S_120; in extracellular; fixed. Inducible T-cell co-stimulator UniProt ID: Q9Y6W8 Ge
- GADD45: symbol S_136; in extracellular; fixed. Growth arrest and DNA damage-inducible protein GADD45 alpha UniProt ID: P24522
- DAG: symbol S_1; in cytosol; initial 0; levels 0-1. Diacylglycerol PubChem ID: 6026790
- CRK: symbol S_2; in cytosol; initial 0; levels 0-1. v-crk sarcoma virus CT10 oncogene homolog Uniprot ID: P07333 Gene Name: CRK
- ZAP70: symbol S_3; in cytosol; initial 0; levels 0-1. zeta-chain (TCR) associated protein kinase 70kDa
- CCR5_CXCR4: symbol S_4; in cytosol; initial 0; levels 0-1. Chemokine receptor complex C-C chemokine receptor type 5 (CCR5)
- PLCy1: symbol S_6; in cytosol; initial 0; levels 0-1. phospholipase C, gamma 1 UniProt ID: P08487 Gene Name: PLCG1
- nef: symbol S_7; in cytosol; initial 0; levels 0-1. HIV-1 Negative factor
- matrix: symbol S_8; in cytosol; initial 0; levels 0-1. HIV-1Matrix (p17) UniProt ID: P12493
- CTLA4: symbol S_9; in cytosol; initial 0; levels 0-1. cytotoxic T-lymphocyte-associated protein 4 UniProt AccessionID: P16410 Gene Name: CTLA4
- PDPK1: symbol S_10; in cytosol; initial 0; levels 0-1. 3-phosphoinositide dependent protein kinase UniProt ID: O15530
- LCK: symbol S_11; in cytosol; initial 0; levels 0-1. lymphocyte specific Src-family protein tyrosine kinase p56lck UniProt ID: P06239 Gene Name: LCK
- JUN: symbol S_12; in cytosol; initial 0; levels 0-1. Transcription factor AP-1, jun proto-oncogene UniProt ID: P05412 Gene Name: JUN Gene ID: 3725
- protease: symbol S_13; in cytosol; initial 0; levels 0-1. HIV-1 Protease UniProt ID: Q9YQ30
- PTK2: symbol S_14; in cytosol; initial 0; levels 0-1. protein tyrosine kinase 2
- RASGRP1: symbol S_15; in cytosol; initial 0; levels 0-1. RAS guanyl-releasing protein 1 UniPro
- PPP2R4_PP2A: symbol S_16; in cytosol; initial 0; levels 0-1. protein phosphatase 2A activator, regulatory subunit 4 UniProt ID: Q15
- vpr: symbol S_17; in cytosol; initial 0; levels 0-1. HIV-1 Viral protein R
- Ca2: symbol S_18; in cytosol; initial 0; levels 0-1
- MAP3K7_TAK1: symbol S_20; in cytosol; initial 0; levels 0-1. mitogen-activated protein kinase kinase 7 UniProt ID: O43318 Gene Name: MAP3K7 Gene ID: 6885
- LAT: symbol S_21; in cytosol; initial 0; levels 0-1. Linker for Activation of T-cells UniProt ID: O43561 Gene Name: LAT Gene ID: 27040
- RAP: symbol S_22; in cytosol; initial 0; levels 0-1. RAP, member of RAS oncogene family (RAP1a) UniProt ID: A8KAH9
- MAP3K1_Mekk1: symbol S_23; in cytosol; initial 0; levels 0-1. mitogen-activated protein kinase kinase kinase 1, E3 ubiquitin protein ligase
- PIP3: symbol S_24; in cytosol; initial 0; levels 0-1. Phosphatidylinositol (3,4,5)-trisphosphate Molecular Formula: C
- PTPN11_SHP2: symbol S_25; in cytosol; initial 0; levels 0-1. protein tyrosine phosphatase, non-receptor type 11 UniProt ID: Q06124
- nucleocapsid: symbol S_27; in cytosol; initial 0; levels 0-1. HIV-1Nuclecapsid
- AKT: symbol S_28; in cytosol; initial 0; levels 0-1. v-akt murine thymoma viral oncogene homolog 1 [Homo sap
- tat: symbol S_30; in cytosol; initial 0; levels 0-1. HIV-1 Transcriptional transactivator UniP
- RASGRP2: symbol S_31; in cytosol; initial 0; levels 0-1. RAS guanyl releasing protein 2 (calcium and DAG-regulated) UniProt ID: Q
- SOS: symbol S_32; in cytosol; initial 0; levels 0-1. SOS1 = son of sevenless homolog 1 (Drosophila) UniProt ID: Q07889 Gene Name: SOS1
- CYC1: symbol S_33; in cytosol; initial 0; levels 0-1. Cytochrome c1, heme protein, mitochondrial UniProt ID: P08574
- in: symbol S_34; in cytosol; initial 0; levels 0-1. HIV-1 Integrase For more info: http://www.ncbi.nlm.nih.gov/mesh/67118333
- MAP2K1_2_MEK1_2: symbol S_35; in cytosol; initial 0; levels 0-1. Mitogen-activated protein kinase kinase 1/2 UniProt ID: Q02750 Gene Name: MAP2K1 Gene ID: 5604
- LCP2_SLP76: symbol S_36; in cytosol; initial 0; levels 0-1. lymphocyte cytosolic protein 2 (SH2 domain containing leukocyte protein of 76kDa)
- ABL: symbol S_37; in cytosol; initial 0; levels 0-1. c-abl oncogene 1, non-receptor tyrosine kinase UniProt ID: P
- CD28: symbol S_38; in cytosol; initial 0; levels 0-1. T-cell-specific surface glycoprotein CD28
- PRKCZ: symbol S_39; in cytosol; initial 0; levels 0-1. protein kinase C, zeta UniProt ID: Q86YW0 Gene Name: PRKCZ
- MAP3K1_Mlk3: symbol S_40; in cytosol; initial 0; levels 0-1. mitogen-activated protein kinase kinase kinase 11 UniProt ID: Q16584 Gene Name: MAP3K11 Gen
- DNA: symbol S_41; in cytosol; initial 0; levels 0-1. Deoxyribonucleic acid

This is HIV-1 interactions with T Cell Signalling Pathway (SBML model, repository soli/trap-spaces-as-siphons).

Publication: PMID 25431332

Motivation: Human immunodeficiency virus type 1 (HIV-1) hijacks host cellular processes to replicate within its host. Through interactions with host proteins, it perturbs and interrupts signaling pathways that alter key cellular functions. Although networks of viral–host interactions have been relatively well characterized, the dynamics of the perturbation process is poorly understood. Dynamic models of infection have the potential to provide insights into the HIV-1 host interaction. Results: We employed a logical signal flow network to model the dynamic interactions between HIV-1 proteins and key human signal transduction pathways necessary for activation of CD4+ T lymphocytes. We integrated viral–host interaction and host signal transduction data into a dynamic logical model comprised of 137 nodes (16 HIV-1 and 121 human proteins) and 336 interactions collected from the HIV-1 Human Interaction Database. The model reproduced expected patterns of T-cell activation, co-stimulation and co-inhibition. After simulations, we identified 26 host cell factors, including MAPK1&3, Ikkb-Ikky-Ikka and PKA, which contribute to the net activation or inhibition of viral proteins. Through in silico knockouts, the model identified a further nine host cell factors, including members of the PI3K signalling pathway that are essential to viral replication. Simulation results intersected with the findings of three siRNA gene knockout studies and identified potential drug targets. Our results demonstrate how viral infection causes the cell to lose control of its signalling system. Logical Boolean modelling therefore provides a useful approach for analysing the dynamics of host–viral interactions with potential applications for drug discovery. (part 1 of 4)